Regulon: TUP1 regulon
Organism: Candida glabrata CBS138
Source: YEASTRACT+
Targets: 236 genes: 0 with DNA binding evidence, 236 with expression evidence, 0 with both
Sign: positive means that the factor raises the gene's expression
Systematic name: CAGL0C03608g

Microarray analysis - wt vs TF mutant (indirect evidence; Merhej 2015, PMID 25732006). Strain CBS138. Condition: Control. Genes negatively regulated (1):
YHB1

RNA-seq WT vs. TF double mutant (indirect evidence; PMID 35341317). Strain BG99 (DG5). Condition: YEPD, 30.C, 6h until logarithmic phase. Genes negatively regulated (3):
CAGL0C05467g, CAGL0F08217g, HBN1

RT-qPCR WT vs. TF double mutant (indirect evidence; PMID 35341317). Strain BG99 (DG5). Condition: YEPD, 30.C, 6h until logarithmic phase. Genes negatively regulated (10):
CAGL0C05467g, CAGL0F08217g, FBP1, CAGL0I00286g, CAGL0K07337g, CAGL0L07766g, EFG1, HBN1, YPS2, YPS4

RT-PCR - wt vs TF mutant (indirect evidence; PMID 35341317). Strain BG99 (DG5). Condition: YEPD, 30.C, 6h until logarithmic phase. Genes negatively regulated (8):
FBP1, CAGL0I00286g, CAGL0K07337g, CAGL0L07766g, EFG1, HBN1, YPS2, YPS4

RNA-seq - wt vs TF mutant (indirect evidence; PMID 35341317). Strain BG99 (DG5). Condition: YEPD, 30.C, 6h until logarithmic phase. Genes negatively regulated (1):
HBN1

RNA-seq analysis - WT vs TF Deletion (indirect evidence; PMID 35341317). Strain BG99. Condition: Grown to logarithmic growth phase in SD medium without uracil for 6 h at 30°C. Transcription factor gene deletion. Genes negatively regulated (145):
ABP1, ADH1, AMT1, BUD5, CAGL0A00517g, CAGL0A00539g, CAGL0A01177g, CAGL0A01193g, CAGL0A01606g, CAGL0A02145g, CAGL0A03212g, CAGL0A03608g, CAGL0A04829g, CAGL0B00286g, CAGL0B01875g, CAGL0B01881g, CAGL0B03201g, CAGL0B03520r, CAGL0B04873g, CAGL0C02937g, NTH2, CAGL0D00418g, CAGL0D00462g, CAGL0D00528g, ROX1,
CAGL0E02233g, CAGL0E04158g, CAGL0E04180g, CAGL0E04224g, CAGL0E04312g, CAGL0E04356g, CAGL0E06116g, CAGL0F04521g, CAGL0F07997g, CAGL0G03949g, CAGL0G05764g, CAGL0G08954g, CAGL0G09515g, CAGL0H00418g, CAGL0H01573g, CAGL0H04917g, FBP1, CAGL0H05005g, CAGL0H05137g, CAGL0H06699g, CIN5, HHF3, CAGL0I00286g, CAGL0I00330g, CAGL0I00462g,
CAGL0I00484g, CAGL0I00528g, CAGL0I00550g, CAGL0I01386g, CAGL0I01430g, CAGL0I01914g, CAGL0I01936g, CAGL0I05874g, CAGL0I07837g, CAGL0I08591g, CAGL0I09900g, CAGL0I10494g, CAGL0I10516g, MCM1, CAGL0J00363g, CAGL0J03080g, CAGL0J04268g, CAGL0J09680g, CAGL0J10494g, CAGL0K00341g, CAGL0K01771g, CAGL0K06380g, CAGL0K07337g, GAT1, CAGL0K09372g,
CAGL0K10142g, CAGL0K10164g, PST2, CAGL0K12100g, CAGL0L01831g, CAGL0L03289g, SHB17, CAGL0L03828g, CAGL0L04114g, TPN1, CAGL0L06424g, CAGL0L06512g, CAGL0L07480g, CAGL0L07546g, ADP1, CAGL0L07766g, CAGL0L08448g, CAGL0L08547g, SUT2, CAGL0L10043g, CAGL0L10186g, TPO4, CAGL0L11792g, CAGL0M01650g, CAGL0M03025g,
CAGL0M03377g, HHT2, HHF2, CAGL0M06699g, CAGL0M07612g, EFG1, LAC1, CAGL0M11858g, CAGL0M13695g, CCP1, CTA1, CWP1.2, CYC1, ENA1, ERG11, ERG13, ERG5, FCY21, GAL11A, GAS1, HST2, HXT1, HXT4/6/7, HXT5, HXT6/7,
ILV5, MIG1, MT-I, MT-IIB, PDH1, PDR13, PHM8, PIR1, PIR3, SCM4, SNF3, STE11, SUE1, SUR2, TAL1, TIR2, TPO1_2, UGP1, YHB1, YPS2

RNA-seq analysis - WT vs TF Deletion (indirect evidence; PMID 35341317). Strain BG99. Condition: Grown to logarithmic growth phase in SD medium without uracil for 6 h at 30°C. Transcription factor gene deletion. Genes positively regulated (88):
ADH6, ARO3, CAGL0B02860g, CAGL0B04895g, CAGL0C00253g, CAGL0C01595g, CAGL0C03740g, CAGL0C04004g, CAGL0C04587g, CAGL0D00198g, CAGL0D00550g, CAGL0D01540g, CAGL0D06160g, CAGL0E02255g, CAGL0E06446g, CAGL0E06600g, FET4, CAGL0F00253g, CAGL0F04697g, CAGL0F04917g, CAGL0F05423g, CAGL0F06061g, CAGL0F07117g, CAGL0G02321g, CAGL0G03201g,
CAGL0G05269g, CAGL0H02101g, CAGL0H02475g, CAGL0H03905g, CAGL0H04455g, CAGL0H07425g, CAGL0H09768g, CAGL0H10164g, CAGL0I00264g, CAGL0I09416g, CAGL0I09966g, CAGL0I10923g, CAGL0J00561g, CAGL0J06204g, CAGL0J06336g, CAGL0J07502g, CAGL0J10846g, CAGL0J11242g, CAGL0K02123g, CAGL0K02145g, CAGL0K02893g, CAGL0K04719g, CAGL0K04873g, GLN1, CAGL0K12474g,
CAGL0K12760g, CAGL0L02453g, CAGL0L05786g, CAGL0L05962g, CAGL0L06468g, CAGL0L07128g, CAGL0L09229g, CAGL0L11000g, CAGL0M01562g, TEC1, CAGL0M02079g, CAGL0M03179g, CAGL0M03949g, CAGL0M04675g, CAGL0M05665g, CAGL0M06633g, CAGL0M07117g, YAP3b, CAGL0M11660g, CAGL0M12188g, EPA1, FCY1, FOL3, GLO1, GPX2,
HSP12, HSP31, MTD1, PEX29, QDR2, RTA1, TUP1, UTR4, YEY2, YPS4, YPS5, YPS6, YPS8
